Measured equilibrium constants and enthalpies of enzyme-catalysed reactions
(R)-malate(aq) = maleate(aq) + H2O(l)
  van der Werf M.J.; van den Tweel W.J.J.; Hartmans S.; Appl. Environ. Microbiol.; 59 2823 (1993). Method: HPLC. Buffer: potassium phosphate (0.025 mol dm-3).
  - K' 0.000488, T 298.15 K, pH 7, I 0.1 M, rating B

Thermodynamics of the reactions of maleate hydratase (EC 4.2.1.31), NIST TECRDB.